Relations of Homo sapiens DDX23 in Comparative Toxicogenomics Database, through Pathway Commons
This database curates links between chemicals and genes. Its gene-to-gene pairs are inferred by rule, often only because both genes are linked to the same chemical, so the cited papers may not show a direct effect.

DDX23 has its expression controlled by INS [PMID 28628672].
DDX23 has its state changed by CXCL8 [PMID 25435355, 28238931]; HSPA1A [PMID 25435355, 31730894].
DDX23 is affected by 2,3,7,8-tetrachlorodibenzodioxine [PMID 22574217]; 2,4,6-tribromophenol [PMID 31675489]; 3,3',5,5'-tetrabromobisphenol A [PMID 31675489]; 3-isobutyl-1-methyl-7H-xanthine [PMID 28628672]; 5-aza-2'-deoxycytidine [PMID 23300844]; FR900359 [PMID 37730182]; N,N,N',N'-tetrakis(2-pyridylmethyl)ethylenediamine [PMID 12756304]; Resveratrol [PMID 23557933]; Yessotoxin [PMID 30679557]; acrolein [PMID 32699268]; aflatoxin B1 [PMID 27153756]; alpha-pinene [PMID 32699268]; aristolochic acid A [PMID 33212167]; benzo[a]pyrene [PMID 25435355]; bisphenol A [PMID 31675489, 37567409]; bisphenol F [PMID 28628672]; cisplatin [PMID 23300844]; copper(II) sulfate [PMID 19549813]; cyclosporin A [PMID 22147139]; dexamethasone [PMID 28628672]; indometacin [PMID 28628672]; ivermectin [PMID 32959892]; leflunomide [PMID 28988120]; menadione [PMID 20044591]; nickel atom [PMID 23195993].
DDX23 is affected by ozone [PMID 32699268]; paracetamol [PMID 21420995]; ribonucleotide; torkinib [PMID 30679557]; trichostatin A [PMID 28542535]; tunicamycin [PMID 29453283]; volatile organic compound [PMID 32699268]; zinc sulfate [PMID 12756304].